Organism: Homo sapiens

Regulation collected from pathway and interaction resources:
1. CTNNB1 (Catenin beta-1) activates [this gene product] [HINT, HPRD, SignaLink3, Wang; PMID 11266540, 12107263, 16442529, 15055546, 23331499]
2. NLK (Serine/threonine-protein kinase NLK) inhibits [this gene product] [ACSN, Wang; PMID 11274345, 14960582, 18855897, 20194509]
3. ATM (Serine-protein kinase ATM) activates [this gene product] [PhosphoSite, REACH, RLIMS-P, SIGNOR, Sparser, iPTMnet; PMID 11980910, 24821553]
4. DYRK1B (Dual specificity tyrosine-phosphorylation-regulated kinase 1B) activates [this gene product] [HINT, IntAct, PhosphoNetworks, PhosphoPoint, PhosphoSite, SIGNOR, SPIKE, iPTMnet, phosphoELM; PMID 11980910, 14500717]
5. HNF4A (Hepatocyte nuclear factor 4-alpha) acts on [this gene product] [HPRD, SPIKE; PMID 9792724, 9313764]
6. CREBBP (Histone lysine acetyltransferase CREBBP) activates [this gene product] [HPRD, SPIKE, Wang; PMID 10777539]
7. KAT2B (Histone acetyltransferase KAT2B) activates [this gene product] [HPRD, SPIKE; PMID 10777539]
8. SRC (Proto-oncogene tyrosine-protein kinase Src) acts on [this gene product] [HPRD, PhosphoPoint; PMID 10777539]
9. Signalling regulators without a cited paper, each activates [this gene product]: CSNK1A1, FZD1, HDAC1, LRP6, MAPK1, MAPK3, MAPK8, RPS6KA1, WNT1 [Wang]
10. HNF4A (Hepatocyte nuclear factor 4-alpha) induces transcription of [this gene product] [ARACNe-GTEx, DoRothEA-A, ENCODE-proximal, ExTRI, GEREDB, HOCOMOCO, KEGG, NTNU.Curated, PAZAR, ReMap, TFactS, TRRUST, DoRothEA confidence A; PMID 10331424, 11085951, 11145965, 11717395, 12601360, 16670373, 1734282, 20850486, 8367288, 8674436, 8735941, 8808405, 9111350, 9204893, 9232592, 9313764, 9792724, 9837989]
11. [this gene product] ([this gene product]) induces transcription of [this gene product] [ExTRI, NTNU.Curated, TFactS; PMID 7937157, 8290348, 8367288, 8808405, 9822613]
12. NR2F2 (COUP transcription factor 2) induces transcription of [this gene product] [ExTRI, NTNU.Curated; PMID 10331424, 8622679, 9111350]
13. NR2F1 (COUP transcription factor 1) induces transcription of [this gene product] [ExTRI, NTNU.Curated; PMID 8622679, 9111350]
14. FOXA1 (Hepatocyte nuclear factor 3-alpha) induces transcription of [this gene product] [ENCODE-proximal, ExTRI, GEREDB, NTNU.Curated; PMID 9685261]
15. FOXA2 (Hepatocyte nuclear factor 3-beta) induces transcription of [this gene product] [ENCODE-proximal, ExTRI, NTNU.Curated; PMID 9685261]
16. FOXM1 (Forkhead box protein M1) induces transcription of [this gene product] [ExTRI, NTNU.Curated; PMID 11810258]
17. HNF4G (Hepatocyte nuclear factor 4-gamma) induces transcription of [this gene product] [ENCODE-proximal, GEREDB, HOCOMOCO, JASPAR, KEGG, ReMap, DoRothEA confidence C; PMID 10331424]
18. ISL1 (Insulin gene enhancer protein ISL-1) induces transcription of [this gene product] [ExTRI, GEREDB, NTNU.Curated; PMID 17022998]
19. NKX6-1 (Homeobox protein Nkx-6.1) induces transcription of [this gene product] [ExTRI, NTNU.Curated; PMID 20106981]
20. NR0B2 (Nuclear receptor subfamily 0 group B member 2) represses transcription of [this gene product] [ExTRI, GEREDB, NTNU.Curated; PMID 12601360]
21. NR5A2 (Nuclear receptor subfamily 5 group A member 2) induces transcription of [this gene product] [ExTRI, NTNU.Curated; PMID 11145965]
22. PITX2 (Pituitary homeobox 2) induces transcription of [this gene product] [ExTRI, NTNU.Curated; PMID 8622679]
23. RBPJ (Recombining binding protein suppressor of hairless) represses transcription of [this gene product] [TFactS; PMID 15226394]
24. RXRA (Retinoic acid receptor RXR-alpha) induces transcription of [this gene product] [DoRothEA-A, HTRI, HTRIdb, NTNU.Curated, TRRUST, DoRothEA confidence A; PMID 11027556]
25. ZHX2 (Zinc fingers and homeoboxes protein 2) represses transcription of [this gene product] [TRRUST, DoRothEA confidence D; PMID 18194454]
26. hsa-miR-15b targets the mRNA of [this gene product] [miRTarBase; PMID 24705650]
27. Phosphorylation at Ser249 by DYRK1B [KEA, PhosphoNetworks, PhosphoSite, SIGNOR, phosphoELM; PMID 11980910]; ATM [PhosphoSite, REACH, RLIMS-P, SIGNOR, Sparser; PMID 24821553]
28. Binding partners, no direction known: FOS [HPRD, NetPath, SPIKE, Wang; PMID 11134330]; FOXA3 [KEGG]; GATA5 [HINT, HPRD; PMID 12011060, 14715527]; [this gene product] [HINT, HPRD, InnateDB; PMID 12453420, 16930618, 18160415, 2044952]; HNF1B [HINT, HPRD, SPIKE, Wang; PMID 10484768, 2044952, 33961781]; PCBD1 [HINT, HPRD, IntAct, Lit-BM-17, SPIKE; PMID 17353931, 9092652, 21988832, 21047120, 17145710]; PCBD2 [HINT, IntAct, SPIKE; PMID 11980910, 17353931, 33961781, 17145710]; STAT3 [HPRD, NetPath, SPIKE, Wang; PMID 11134330]; TLE1 [HPRD, Wang; PMID 10209158]

Intercellular roles and location: intracellular
SignaLink pathways: WNT

Target: HNF1A
Identifier: P20823
Protein name: Hepatocyte nuclear factor 1-alpha